vancomycin resistance I

Organisms with evidence: Enterococcus gallinarum, Enterococcus faecium, Escherichia coli str. K-12 substr. MG1655, Chlamydomonas reinhardtii, Leuconostoc mesenteroides subsp. cremoris, Lactiplantibacillus plantarum, Enterococcus faecalis
Source: MetaCyc
The source copy stores no step order; order and directions below are inferred from shared metabolites.

Steps:
1. D-alanyl-D-alanine + H2O => 2 D-alanine (EC 3.4.13.22; 3.4.13.22-RXN)
   enzyme: D,D-dipeptidase [Enterococcus gallinarum], encoded by vanXY (EGM181_06555); located in cytosol
   enzyme: D-alanyl-D-alanine dipeptidase [Enterococcus faecium], encoded by vanX (Q06241); cofactors: Zn2+; activated by vancomycin
   enzyme: D-alanyl-D-alanine dipeptidase [Escherichia coli], encoded by ddpX (b1488); located in cytosol, periplasm (sensu Gram-negative Bacteria)
2. pyruvate + NADH + H+ <=> (R)-lactate + NAD+ (EC 1.1.1.28; DLACTDEHYDROGNAD-RXN)
   enzyme: D-lactate dehydrogenase [Chlamydomonas reinhardtii], encoded by LDH1 (B0LUZ5)
   enzyme: D-lactate dehydrogenase, gene not recorded (protein D-lactate dehydrogenase subunit); inhibited by arsenate, Mg2+, hydroxylamine, ATP, 2,4-dinitrophenol, EDTA, azide
   enzyme: D-lactate dehydrogenase [Leuconostoc mesenteroides], encoded by D-ldh (P51011)
   enzyme: D-lactate dehydrogenase [Lactobacillus plantarum], encoded by ldhD (lp_2057); cofactors: NAD+
   enzyme: D-lactate dehydrogenase [Escherichia coli], encoded by ldhA (b1380); activated by 2-oxobutanoate, pyruvate (allosteric); inhibited by ATP, oxamate (mixed); located in cytosol
   enzyme: D-lactate dehydrogenase [Enterococcus faecium], encoded by vanH (Q7B609)
3. D-alanine + (R)-lactate + ATP => D-alanyl-D-lactate + ADP + phosphate (EC 6.1.2.1; RXN-11298)
   enzyme: D-alanine--D-lactate ligase [Enterococcus faecium], encoded by vanA (P25051), vanD (Q9XCR4)
   enzyme: D-alanine--D-lactate ligase [Enterococcus faecalis], encoded by vanB (EF_2294)
   follows step 1

Genes (11): vanXY, vanX, ddpX, LDH1, D-ldh, ldhD, ldhA, vanH, vanA, vanD, vanB

Identifier: PWY-6454
Synonyms: D-ala-D-lactate biosynthesis
Pathway class: Cell Wall Biosynthesis; Vancomycin Resistance
Expected taxonomic range: Bacteria
Key reactions: D-alanine--D-lactate ligase
